# AMT1-1 homotrimer
Organism: Arabidopsis thaliana
Complex Portal accession: CPX-1330
Also called: AMT1;1 homotrimer
Assembly: Homotrimer

High affinity ammonium transporter complex that enables the transfer of ammonium across the plasma membrane into the cell under nitrogen-deficient growth conditions. Critical for allosteric regulation of transport activity which enables plant roots to repress ammonium uptake at elevated ammonium supplies.

Properties: Interaction between the nonphosphorylated, cytosolic C terminus of one subunit and the pore region of a neighbouring subunit opens the pore. C-terminal phosphorylation of any one subunit leads to trans-inactivation of the whole complex.

Gene Ontology: plasma membrane (GO:0005886); ammonium transmembrane transporter activity (GO:0008519); ammonium transmembrane transport (GO:0072488); ammonium transmembrane transporter complex (GO:0110067)

Components:
AMT1-1 (Ammonium transporter 1 member 1, UniProt P54144), 3 copies

Evidence: physical interaction evidence used in manual assertion (ECO:0000353); intact:EBI-16716514